Pathway figure: Mapping of the DE genes exclusive to the oval morphotype on KEGG metabolic pathways–
Paper: Comparative in depth RNA sequencing of P. tricornutum’s morphotypes reveals specific features of the oval morphotype. Clément Ovide, et al. Sci Rep. 2018;8:14340. PMC6156597, F13
Automatic matches of the figure's words to Homo sapiens gene names (unchecked): PRG1, BAP1, SVIP, 100187907, MT-ATP6, ATF6, ATF4, SEL1L, BED, PML, AIRE, BAX, APOB, DNER, SELL, 107966124, REL, RET, ECT

Caption: Mapping of the DE genes exclusive to the oval morphotype on KEGG metabolic pathways–. (A) Protein processing in endoplasmic reticulum pathway; (B) Ubiquitin mediated proteolysis pathway; (C) Proteasome pathway. Copyright permission of KEGG pathway maps were kindly provided by the Kanehisa laboratory.
